BiNA: A Visual Analytics Tool for Biological Network Data
BiNA: A Visual Analytics Tool for Biological Network Data. Andreas Gerasch, et al. PLoS One. 2014;9(2):e87397. PMC3923765, F2

The visualization of the KEGG Apoptosis pathway in a layered sub-cellular compartment model demonstrates BiNA possibilities for integrating cellular location information. For this, information, e.g., from SwissProt , can be used to assign the proteins to the layout layers, which correspond to an abstract cell model. This representation is meaningful for highlighting signaling cascades into the nucleus. Since, proteins can have multiple cellular locations, it is also possible to validate the compartment assignment by projecting the ambiguity level of the cellular locations to the node colors: From unambiguous (red) via ambiguous (rose) to white (no information available).

Possible Homo sapiens genes, matched automatically to the figure's text: FASLG, TNFSF10, FAS, TNFRSF1A, TNF, NFKBIA, TRAF2, CASP10, CSF2RB, NTRK1, CASP12, CFLAR, BAX, MAP3K14, BAD, NFKB1, APAF1, BCL2, CASP3, CASP7, CASP6, DFFB, ATM, TP53
Possible Mus musculus genes, matched automatically to the figure's text: Tnfsf10, Fas, Il1, Tnfrsf1a, Tnf, Nfkbia, Traf2, Csf2rb, Ntrk1, Casp12, Cflar, Bax, Map3k14, Bad, Nfkb1, Apaf1, Bcl2, Casp3, Casp7, Casp6, Dffb, Atm
